Class: enzyme

Members:
checkpoint kinase 1: CHEK1 (checkpoint kinase 1)
checkpoint kinase 2: CHEK2 (checkpoint kinase 2)

Target family: CHK1 subfamily